EC 6.1.1.4: leucine-tRNA ligase (BRENDA) (part 11 of 14)
Reaction: ATP + L-leucine + tRNALeu = AMP + diphosphate + L-leucyl-tRNALeu

Variants (continued):
- R286E (the mutation significantly enhances tRNA-dependent pre-transfer editing activity); Escherichia coli [Tan 2013]
- R338A (site-directed mutagenesis, the mutant shows reduced activity compared to the wild-type enzyme); Giardia intestinalis [Zhou 2010b]
- R344A (site-directed mutagenesis, the mutant shows altered deacylation activity with amino acids norvaline, isoleucine, and leucine compared to the wild-type enzyme, overview); Escherichia coli [Dulic 2018]
- R449A (site-directed mutagenesis, nearly inactive mutant); Saccharomyces cerevisiae [Nawaz 2007]
- R449E (site-directed mutagenesis, mutation within the RDW peptide, no complementation of the null mutant strain QBY320); Saccharomyces cerevisiae [Nawaz 2007]
- R449K (site-directed mutagenesis, mutation within the RDW peptide, no complementation of the null mutant strain QBY320, 30fold reduced activity compared to the wild-type enzyme); Saccharomyces cerevisiae [Nawaz 2007]
- R451A (site-directed mutagenesis, nearly inactive mutant); Saccharomyces cerevisiae [Nawaz 2007]
- R451E (site-directed mutagenesis, mutation within the RDW peptide, no complementation of the null mutant strain QBY320); Saccharomyces cerevisiae [Nawaz 2007]
- R451K (site-directed mutagenesis, mutation within the RDW peptide, complementation of the null mutant strain QBY320, 11fold reduced activity compared to the wild-type enzyme); Saccharomyces cerevisiae [Nawaz 2007]
- R456A (site-directed mutagenesis, 75% reduced catalytic efficiency compared to wild-type, the Km values is not significantly altered); Mesomycoplasma mobile [Yan 2015]
- R456E (site-directed mutagenesis, 79% reduced catalytic efficiency compared to wild-type, the Km values is not significantly altered); Mesomycoplasma mobile [Yan 2015]
- R517D (site-directed mutagenesis, the mutant shows altered kinetics, reduced catalytic efficiency in the aminoacylation reaction, and 90% reduced amino acid activation activity compared to the wild-type enzyme); Homo sapiens [Huang 2014]
- R668A (site-directed mutagenesis, the mutant shows 77% reduced catalytic efficiency compared to wild-type, the rate of AMP formation is decreased compared to the wild-type); Escherichia coli [Yan 2015]
- R668A/R672A (site-directed mutagenesis, the mutant shows 93.6% reduced catalytic efficiency compared to wild-type, the rate of AMP formation is decreased compared to the wild-type); Escherichia coli [Yan 2015]
- R668E (site-directed mutagenesis, the mutant shows 95% reduced catalytic efficiency compared to wild-type, the rate of AMP formation is decreased compared to the wild-type); Escherichia coli [Yan 2015]
- R668E/R672E (site-directed mutagenesis, the mutant shows 98.6% reduced catalytic efficiency compared to wild-type. But the almost inactive mutant exhibits intact Leu activation activity comparable with the wild-type enzyme); Escherichia coli [Yan 2015]
- R672A (site-directed mutagenesis, the rate of AMP formation is decreased compared to the wild-type); Escherichia coli [Yan 2015]
- R672E (site-directed mutagenesis, the rate of AMP formation is decreased compared to the wild-type); Escherichia coli [Yan 2015]
- R698A (site-directed mutagenesis, the mutation has no effect on tRNA charging activity); Pyrococcus horikoshii [Yan 2015]
- R703A (site-directed mutagenesis, kcat of mutant PhLeuRSR703A is much lower than that of wild-type PhLeuRS); Pyrococcus horikoshii [Yan 2015]
- R766A (site-directed mutagenesis, the mutation decreases the kcat/Km value to less than 10% that of the wild-type enzyme hcLeuRS); Homo sapiens [Yan 2015]
- R811A (site-directed mutagenesis, the mutant shows decreased activity compared to the wild-typ enzyme); Escherichia coli [Hsu 2006]
- R921A (the mutant shows 37% activity compared to the wild type enzyme); Mycobacterium tuberculosis [Hu 2013]
- R921K (the mutant shows 83% activity compared to the wild type enzyme); Mycobacterium tuberculosis [Hu 2013]
- R94A (mutation in beta-subunit, the ratio of turnover-number to Km-value is 40% of the wild-type ratio); Aquifex aeolicus [Zheng 2004]
- R94A (site-directed mutagenesis, mutating Arg94 to Ala decreases kcat/Km values to 34% of that of wild-type AaLeuRS); Aquifex aeolicus [Yan 2015]
- R94A/R98A (site-directed mutagenesis, 83% reduced catalytic efficiency compared to wild-type); Aquifex aeolicus [Yan 2015]
- R94E (site-directed mutagenesis, mutating Arg94 to Glu decreases kcat/Km values to 22% of that of wild-type AaLeuRS); Aquifex aeolicus [Yan 2015]
- R94E/R98E (site-directed mutagenesis, the rate of AMP formation is decreased compared to the wild-type); Aquifex aeolicus [Yan 2015]
- R97A (site-directed mutagenesis, mutant steady-state leucine activation kinetics compared to the wild-type enzyme, overview); Pyrococcus horikoshii [Zhou 2010a]
- R98A (site-directed mutagenesis, the mutation does not alter the catalytic efficiency); Aquifex aeolicus [Yan 2015]
- R98E (site-directed mutagenesis, the rate of AMP formation is decreased compared to the wild-type); Aquifex aeolicus [Yan 2015]
- S153A (site-directed mutagenesis, mutant kinetics compared to the wild-type enzyme, overview); Giardia intestinalis [Zhou 2010a]
- S295A (activity similar to wild-type); Giardia intestinalis [Zhou 2009b]
- S416D (mutant is significantly resistant to inhibitor AN-2690. Mutant aminoacylation of yctRNALeu is not different from wild-type ycLeuRS. Growth rate is similar to wild-type. Growth rate is moderately inhibited in medium containing a large excess of norvaline and reduced leucine); Saccharomyces cerevisiae [Yao 2008a]
- S519G (site-directed mutagenesis, the mutant shows altered kinetics and reduced catalytic efficiency in the aminoacylation reaction compared to the wild-type enzyme); Homo sapiens [Huang 2014]
- T101A (site-directed mutagenesis, mutant steady-state leucine activation kinetics compared to the wild-type enzyme, overview); Pyrococcus horikoshii [Zhou 2010a]
- T118A (site-directed mutagenesis, mutant steady-state leucine activation kinetics compared to the wild-type enzyme, overview); Pyrococcus horikoshii [Zhou 2010a]
- T247A/T248A (533fold decrease in the ratio of turnover number to Km-value compared to wild-type ratio); Escherichia coli [Zhai 2005]
- T247S/T248S (77fold decrease in the ratio of turnover number to Km-value compared to wild-type ratio); Escherichia coli [Zhai 2005]
- T247V (8fold decrease in the ratio of turnover number to Km-value compared to wild-type ratio); Escherichia coli [Zhai 2005]
- T247V (site-directed mutagenesis, hydrolysis of Ile-tRNALeu is completely abolished); Escherichia coli [Betha 2007]
- T247V/T248V (fold decrease in the ratio of turnover number to Km-value compared to wild-type ratio); Escherichia coli [Zhai 2005]
- T247V/T248V (site-directed mutagenesis, the double mutation abolishes post-transfer editing activity); Escherichia coli [Betha 2007]
- T248A (site-directed mutagenesis, the mutant shows altered deacylation activity with amino acids norvaline, isoleucine, and leucine compared to the wild-type enzyme, overview); Escherichia coli [Dulic 2018]
- T248V (6fold decrease in the ratio of turnover number to Km-value compared to wild-type ratio); Escherichia coli [Zhai 2005]
- T248V (site-directed mutagenesis, hydrolysis of Ile-tRNALeu is completely abolished); Escherichia coli [Betha 2007]
- T252A (decreased activity with L-leucine, mutant shows altered editing specificity, it edits correctly formed leucyl-tRNALeu); Escherichia coli [Lincecum 2003]
- T252A (site-directed mutagenesis, the mutant shows altered deacylation activity with amino acids norvaline, isoleucine, and leucine compared to the wild-type enzyme, conformational changes associated with the binding of post-transfer editing analogues in the editing site of T252A LeuRS, overview); Escherichia coli [Dulic 2018]
- T252A (site-directed mutagenesis, the mutation in the full-length LeuRS uncouples specificity and hydrolyzes correctly charged LeutRNALeu); Escherichia coli [Betha 2007]
- T252A (site-directed mutagenesis, the mutation uncouples specificity and shows a 24-fold increase in hydrolytic activity compared to the wild-type enzyme, introduction of the large aromatic residue at Arg249 or Val338 rescued leucylation activity of the T252A mutation); Escherichia coli [Zhai 2007]
- T252A (the ratio of turnover-number to KM-value for L-leucine in aminoacylation is 5% of the wild-type ratio, the ratio of turnover-number to KM-value for tRNALeu in aminoacylation is 10% of the wild-type ratio. The ratio of turnover-number to Km value for Leu-tRNALeu(UAA) is 25fold higher than the wild-type value, the ratio of turnover-number to Km value for Ile-tRNALeu(UAA) is 1.25fold higher than the wild-type value); Escherichia coli [Mursinna 2004]
- T252D (mutation results in isoleucylation of tRNALeu, editing activity is impaired, ATP hydrolysis in presence of norvaline is 27% of the wild-type value, ATP hydrolysis in presence of leucine is 98% of the wild-type value); Escherichia coli [Xu 2004a]
- T252E (activity is similar to the wild-type); Escherichia coli [Chen 2001]
- T252E (mutation results in isoleucylation of tRNALeu, editing activity is impaired, ATP hydrolysis in presence of norvaline is 18% of the wild-type value, ATP hydrolysis in presence of leucine is 86% of the wild-type value); Escherichia coli [Xu 2004a]
- T252E/M328K (activity is similar to the wild-type); Escherichia coli [Chen 2001]
- T252F (impaired proofreading mechanism, increase rate of misaminoacylation with isoleucine and valine); Escherichia coli [Tang 2002]
- T252G (the mutant enzyme, like the native enzyme, does not mischarge tRNALeu with isoleucine, ATP hydrolysis in presence of norvaline is 2.1fold higher than wild-type value, ATP hydrolysis in presence of leucine is 60% of the wild-type value); Escherichia coli [Xu 2004a]
- T252L (impaired proofreading mechanism, increase rate of misaminoacylation with isoleucine and valine); Escherichia coli [Tang 2002]
- T252R (the mutant performs the activities of amino acid activation, aminoacylation and deacylation of mischarged tRNAs as well as the native enzyme); Escherichia coli [Tan 2013]
- T252S (the ratio of turnover-number to KM-value for L-leucine in aminoacylation is 60% of the wild-type ratio, the ratio of turnover-number to KM-value for tRNALeu in aminoacylation is 80% of the wild-type ratio. The ratio of turnover-number to Km value for Leu-tRNALeu(UAA) is 7.5fold higher than the wild-type value, the ratio of turnover-number to Km value for Ile-tRNALeu(UAA) is 1.6fold lower than the wild-type value); Escherichia coli [Mursinna 2004]
- T252V (the ratio of turnover-number to KM-value for L-leucine in aminoacylation is identical to wild-type ratio, the ratio of turnover-number to KM-value for tRNALeu in aminoacylation is 90% of the wild-type ratio. The ratio of turnover-number to Km value for Leu-tRNALeu(UAA) is 1.75fold higher than the wild-type value, the ratio of turnover-number to Km value for Ile-tRNALeu(UAA) is 13.3fold higher than the wild-type value); Escherichia coli [Mursinna 2004]
- T252Y (impaired proofreading mechanism, increase rate of misaminoacylation with isoleucine and valine, effective aminoacylation of tRNALeu with allylglycine, homopropargylglycine, 2-butynylalanine, norvaline, and norisoleucine); Escherichia coli [Tang 2002]
- T252Y (mutant is unable to proofread amino acids with unbranched side chains, and enables insertion of a variety of noncanonical amino acids into recombinant proteins in place of leucine); Escherichia coli [Tang 2009]
- T252Y (site-directed mutagenesis, an editing defective mutant); Escherichia coli [Kumar 2015]
- T252Y (site-directed mutagenesis, the mutation occupies the amino acid binding pocket and blocks the binding of substrate to abolish editing activity); Escherichia coli [Betha 2007]
- T263V/T264V (site-directed mutagenesis, the mutant shows reduced activity and decreased post-transfer editing activity compared to the wild-type enzyme); Saccharomyces cerevisiae [Karkhanis 2006]
- T272R (no change in aminoacylation activity, but the deacylation of Ile-tRNALeu is strongly impaired. Mutant still exhibits 45% of wild-type AMP formation); Escherichia coli [Tan 2010]
- T273R (no change in aminoacylation activity, but the deacylation of Ile-tRNALeu is strongly impaired. Mutant still exhibits 70% of wild-type AMP formation); Aquifex aeolicus [Tan 2010]
- T298A (activity similar to wild-type, mutation maintains Ile-tRNALeu deacylation activity); Homo sapiens [Pang 2009]
- T298Y (mutation uncouples specificity in the editing active site and mutant hydrolyzes Leu-tRNALeu); Homo sapiens [Pang 2009]
- T31E (mutant is significantly resistant to inhibitor AN-2690. Mutant aminoacylation of yctRNALeu is not different from wild-type ycLeuRS. Growth rate is similar to wild-type. Mutant T319A shows mischarging capacity with Ile. Growth rate is severly inhibited in medium containing a large excess of norvaline and reduced leucine); Saccharomyces cerevisiae [Yao 2008a]
- T341A (site-directed mutagenesis, the mutant shows reduced activity compared to the wild-type enzyme); Giardia intestinalis [Zhou 2010b]
- T341R (site-directed mutagenesis, the mutant shows reduced activity compared to the wild-type enzyme); Giardia intestinalis [Zhou 2010b]
- T347A (mutant is inhibited by AN-2690. Mutant aminoacylation of yctRNALeu is not different from wild-type ycLeuRS. Growth rate is similar to wild-type. Growth rate is moderately inhibited in medium containing a large excess of norvaline and reduced leucine); Saccharomyces cerevisiae [Yao 2008a]
- T410A (mutant is inhibited by AN-2690. Mutant aminoacylation of yctRNALeu is not different from wild-type ycLeuRS. Growth rate is similar to wild-type. Growth rate is moderately inhibited in medium containing a large excess of norvaline and reduced leucine); Saccharomyces cerevisiae [Yao 2008a]
- ts025C1 (temperature sensitive mutant ts025C1); Cricetulus griseus [Hampel 1988]
- tsH1 (temperature sensitive mutant tsH1); Cricetulus griseus [Mirande 1985]
- V108A (site-directed mutagenesis, mutant steady-state leucine activation kinetics compared to the wild-type enzyme, overview); Pyrococcus horikoshii [Zhou 2010a]
- V286stop (mutation in beta-subunit, the ratio of turnover-number to Km-value is 0.6% of the wild-type ratio); Aquifex aeolicus [Zheng 2004]
- V338A (site-directed mutagenesis, editing site mutant, it shows increased post-transfer editing activity of Leu-tRNALeu compared to the wild-type enzyme); Escherichia coli [Zhai 2007]
- V338D (site-directed mutagenesis, editing site mutant, the mutant shows reduced post-transfer editing activity compared to the wild-type enzyme); Escherichia coli [Zhai 2007]
- V338E (site-directed mutagenesis, editing site mutant, the mutant shows reduced post-transfer editing activity compared to the wild-type enzyme); Escherichia coli [Zhai 2007]
- V338F (site-directed mutagenesis, editing site mutant, single introduction of the bulky phenylalanine residue nearly abolished post-transfer editing activity and facilitated mischarging of both isoleucine and valine to tRNALeu, 3000fold reduced activity); Escherichia coli [Zhai 2007]
- V338F/T252A (site-directed mutagenesis, editing site mutant, the T252A mutation uncouples specificity); Escherichia coli [Zhai 2007]
- V338L (site-directed mutagenesis, editing site mutant, the mutant shows reduced post-transfer editing activity compared to the wild-type enzyme); Escherichia coli [Zhai 2007]
- V523I (site-directed mutagenesis, the mutant shows altered kinetics and reduced catalytic efficiency in the aminoacylation reaction compared to the wild-type enzyme); Homo sapiens [Huang 2014]
- V910A (the mutant shows 90% activity compared to the wild type enzyme); Mycobacterium tuberculosis [Hu 2013]
- V910P (the mutant shows 3.7% activity compared to the wild type enzyme); Mycobacterium tuberculosis [Hu 2013]
- V910W (the mutant shows 93% activity compared to the wild type enzyme); Mycobacterium tuberculosis [Hu 2013]
- W103A (site-directed mutagenesis, mutant steady-state leucine activation kinetics compared to the wild-type enzyme, overview); Pyrococcus horikoshii [Zhou 2010a]
- W155A (site-directed mutagenesis, mutant kinetics compared to the wild-type enzyme, overview); Giardia intestinalis [Zhou 2010a]
- W445A (site-directed mutagenesis, nearly inactive mutant); Saccharomyces cerevisiae [Nawaz 2007]
- W445F (site-directed mutagenesis, mutation within the RDW peptide, no complementation of the null mutant strain QBY320); Saccharomyces cerevisiae [Nawaz 2007]
- W445H (site-directed mutagenesis, mutation within the RDW peptide, no complementation of the null mutant strain QBY320); Saccharomyces cerevisiae [Nawaz 2007]
- W445K (site-directed mutagenesis, mutation within the RDW peptide, no complementation of the null mutant strain QBY320); Saccharomyces cerevisiae [Nawaz 2007]
- W445Y (site-directed mutagenesis, mutation within the RDW peptide, weak complementation of the null mutant strain QBY320, 30fold reduced activity compared to the wild-type enzyme); Saccharomyces cerevisiae [Nawaz 2007]
- W530A (site-directed mutagenesis, the mutant shows altered kinetics, reduced catalytic efficiency in the aminoacylation reaction, and 50% reduced amino acid activation activity compared to the wild-type enzyme); Homo sapiens [Huang 2014]
- W586A (mutant shows a complete loss of amino acid activation, aminoacylation and post-transfer editing activities); Giardia intestinalis [Zhou 2008]
- Y105A (site-directed mutagenesis, mutant steady-state leucine activation kinetics compared to the wild-type enzyme, overview); Pyrococcus horikoshii [Zhou 2010a]
- Y109A (site-directed mutagenesis, mutant steady-state leucine activation kinetics compared to the wild-type enzyme, overview); Pyrococcus horikoshii [Zhou 2010a]
- Y240A (site-directed mutagenesis, the mutant shows altered kinetics, reduced catalytic efficiency in the aminoacylation reaction, and 50% reduced amino acid activation activity compared to the wild-type enzyme); Homo sapiens [Huang 2014]
- Y515A (109% of wild-type activity); Giardia intestinalis [Zhou 2009a]
- Y515E (42% of wild-type activity); Giardia intestinalis [Zhou 2009a]
- Y515K (51% of wild-type activity); Giardia intestinalis [Zhou 2009a]
- Y520A (68% of wild-type activity); Giardia intestinalis [Zhou 2009a]
- Y520E (41% of wild-type activity); Giardia intestinalis [Zhou 2009a]
- Y520H (46% of wild-type activity); Giardia intestinalis [Zhou 2009a]
- Y531A (site-directed mutagenesis, the mutant shows altered kinetics, reduced catalytic efficiency in the aminoacylation reaction, and 50% reduced amino acid activation activity compared to the wild-type enzyme); Homo sapiens [Huang 2014]
- Y534A (site-directed mutagenesis, the mutant shows altered kinetics, reduced catalytic efficiency in the aminoacylation reaction, and 60% reduced amino acid activation activity compared to the wild-type enzyme); Homo sapiens [Huang 2014]
- Y581A (mutant shows a complete loss of amino acid activation, aminoacylation and post-transfer editing activities); Giardia intestinalis [Zhou 2008]
- Y581E (mutant is unable to activate leucine by the ATP-diphosphate exchange assay, and mutant has no post-transfer editing activity); Giardia intestinalis [Zhou 2008]
- Y581F (mutant shows some but significantly reduced leucine activation activity its post-transfer editing activity is similar to wild-type); Giardia intestinalis [Zhou 2008]
- Y581K (mutant is unable to activate leucine by the ATP-diphosphate exchange assay, and mutant has no post-transfer editing activity); Giardia intestinalis [Zhou 2008]
- Y581S (mutant is unable to activate leucine by the ATP-diphosphate exchange assay, and mutant has no post-transfer editing activity); Giardia intestinalis [Zhou 2008]

Subunits:
- class I enzyme with unique heterodimeric quartenary structure; Aquifex aeolicus [Gouda 2002a]
- determination od secondary structure elements in the enzyme and the isolated beta-subunit; Aquifex aeolicus [Xu 2002]
- determination of secondary structure elements in the wild-type and mutant enzyme; Escherichia coli [Chen 2000]
- enzyme LeuRS contains a catalysis domain (aminoacylation) and a CP1 domain (editing). CP1, residue R236 to G256, is inserted 35 A away from the aminoacylation domain. Aminoacylation and editing require CP1 to swing to the coordinated conformation. The neck between the CP1 domain and the aminoacylation domain is defined as the CP1 hairpin. The location of the CP1 hairpin suggests a crucial role in the CP1 swing and domain-domain interaction. Besides the conservative Rossmann fold, almost all LeuRSs contain a large insertion domain called connective peptide 1 (CP1) within the sequence of the catalytic core. CP1 folds independently in the tertiary structure and is defined as a classic editing domain, in which the aminoacyl bond of mischarged aatRNA is hydrolyzed (post-transfer editing) to ensure the fidelity of the catalytic process. Primary sequence and tertiary structure of the CP1 hairpin of LeuRS, and structure-function relationship, overview; Homo sapiens [Huang 2014]
- enzyme structure and tRNA binding site, the requirement of the C-terminal domain for misediting prevention is unique to LeuR, overview; Pyrococcus horikoshii [Fukunaga 2007]
- high molecular mass aminoacyl-tRNA synthetase complex with a coherent structure that can be visualized by electron microscopy; Mus musculus [Norcum 1989]
- homology modelling of Trypanosoma brucei LeuRS editing domain CP1 using Candida albicans LeuRS CP1 domain as the template, PDB ID 2WFG; Trypanosoma brucei [Ding 2011]
- in mammalia and higher eukaryotes: multienzyme complex containing 9 amino acyl-tRNA synthetases specific for Glu, Pro, Ile, Leu, Gln, Lys, Arg and Asp; Mammalia, eukaryota, Drosophila sp. (in: flies) [Kerjan 1994]
- nucleotide sequence; Bacillus subtilis [vander Horn 1992]
- primary and tertiary structure, overview, the RDW peptide, a highly conserved peptide within an RDW-containing motif, is important for enzyme interactions, overview; Saccharomyces cerevisiae [Nawaz 2007]
- primary and tertiary structures of the LeuRS unique C-terminal domain, overview, the C-terminal extension of about 60 amino acids forms a discrete domain, which is unique among the LeuRSs and interacts with the corner of the L-shaped tRNALeu, overview; Escherichia coli, Saccharomyces cerevisiae [Hsu 2006]
- prokaryotes and lower eukaryotes: the corresponding enzymes behave as free enzymes; Bacteria, eukaryota [Kerjan 1994]
- structure comparison of the Zn-1 domain in editing and in aminoacylation conformations, overview; Escherichia coli [Kumar 2015]
- the amino acid editing site for LeuRS resides within the homologous CP1 domain: threonine-rich peptide and a second conserved GTG region that are separated by about 100 amino acids comprise parts of the hydrolytic editing site, comparison to IleRS, tertiary and primary structure analysis of the amino acid editing site, overview; Escherichia coli [Zhai 2007]
- the isolated CP1 domain of LeuRS is an active protein for editing mischarged tRNALeu(AAG). An insertion of 49 amino acid residues within the CP1 domain, the so-called 49-amino acid motif, is important for the optimal aminoacylation activity of LeuRS and is crucial for the editing capacity of LeuRS-CP1; Giardia intestinalis [Zhou 2009b]
- the multienzyme complex is composed of 10 distinct polypeptides with MW ranging from 18000 to 165000; Drosophila sp. (in: flies) [Kerjan 1994]
- three-dimensional LeuRS structure and sequence alignment of different eukaryal and archaeal LSD1s, overview; Giardia intestinalis, Pyrococcus horikoshii [Zhou 2010a]
- x * 102200, isoform LeuRS1, calculated from amino acid sequence; Natrialba magadii [Fang 2014]
- x * 107600, isoform LeuRS2, calculated from amino acid sequence; Natrialba magadii [Fang 2014]
- x * 108000, calculated from amino acid sequence; Mycobacterium tuberculosis [Hu 2013]
- x * 113000, calculated from sequence; Pyrococcus horikoshii [Fukunaga 2004a]
- x * 129000 + x * ?, SDS-PAGE, the 129000 MW polypeptide is a component of the high-MW aminoacyl-tRNA synthetase complex (MW 1200000, gel filtration); Cricetulus griseus [Mirande 1985]
- x * 129000, SDS-PAGE component of the high-MW multienzyme complex; Ovis aries [Cirakoglu 1985]
- x * 135000, SDS-PAGE; Homo sapiens [Ling 2005]
- x * 34000, N-terminal peptide after cleavage of peptide bond E292-A293, SDS-PAGE, x * 63000, C-terminal peptide after cleavage of peptide bond E292-A293, SDS-PAGE, x * 97300, recombinant wild-type enzyme, SDS-PAGE; Escherichia coli [Li 1999]
- x * 55-60000, SDS-PAGE; Saccharomyces cerevisiae [Chirikjian 1973]
- x * 98500, recombinant enzyme, SDS-PAGE; Escherichia coli [Chen 1999]
- dimer ((alphabeta) heterodimer with a large extra domain, the leucine-specific domain, inserted into the catalytic domain, the subunit split site is exactly in the middle of the leucine-specific domain and may have a unique function, two peptides of eight and nine amino acid residues in the domain located in the alpha subunit are essential for the enzymes activity); Aquifex aeolicus [Ma 2006]
- dimer (1 * 74000, alpha-subunit, + 1 * 33500, beta-subunit, SDS-PAGE); Aquifex aeolicus [Xu 2002]
- dimer (2 * 63000, gel electrophoresis, after dissociation, the enzyme exhibits an equilibrium between an active dimeric form and an inactive monomeric form); Triticum aestivum [Carias 1978]
- dimer (enzyme exists as alpha beta dimer and as (alphabeta)2 tetramer); Aquifex aeolicus [Olieric 2006]
- dimer (heterodimer); Aquifex aeolicus [Zheng 2004]
- heterodimer; Aquifex aeolicus [Yan 2015]
- monomer (1 * 100000, SDS-PAGE); Tetrahymena pyriformis [Chiu 1975]
- monomer (1 * 100000, chloroplastic enzyme, SDS-PAGE); Euglena gracilis [Colas 1982]
- monomer (1 * 100000, urea-SDS-PAGE); Euglena gracilis [Imbault 1981]
- monomer (1 * 101000, recombinant enzyme, SDS-PAGE); Homo sapiens [Bullard 2000]
- monomer (1 * 116000, SDS-PAGE); Euglena gracilis [Sarantoglou 1981]
- monomer (1 * 116000, cytoplasmic enzyme, SDS-PAGE); Euglena gracilis [Colas 1982]

References:
[Norcum 1989] Norcum, M.T. Isolation and electron microscopic characterization of the high molecular mass aminoacyl-tRNA synthetase complex from murine erythroleukemia cells (1989), J. Biol. Chem., 264, 15043-15051.
[Carias 1978] Carias, J.R.; Mouricout, M.; Quintard, B.; Thomes, J.C.; Julien, R. Leucyl-tRNA and arginyl-tRNA synthetases of wheat germ. Inactivation and ribosome effects (1978), Eur. J. Biochem., 87, 583-590.
[Hampel 1988] Hampel, A.; Tritz, R. Leucine-tRNA ligase complexes (1988), Methods Enzymol., 166, 260-265.
[Kerjan 1994] Kerjan, P.; Cerini, C.; Semeriva, M.; Mirande, M. The multienzyme complex containing nine aminoacyl-tRNA synthetases is ubiquitous from Drosophila to mammals (1994), Biochim. Biophys. Acta, 1199, 293-297.
[vander Horn 1992] vander Horn, P.B.; Zahler, S.A. Cloning and nucleotide sequence of the leucyl-tRNA synthetase gene of Bacillus subtilis (1992), J. Bacteriol., 174, 3928-3935.
[Chirikjian 1973] Chirikjian, J.G.; Kanagalingam, K.; Lau, E.; Fresco, J.R. Purification and properties of leucyl-tRNA synthetase from bakers' yeast (1973), J. Biol. Chem., 248, 1074-1079.
[Chiu 1975] Chiu, A.O.S.; Suyama, Y. The absence of structural relationship between mitochondrial and cytoplasmic leucyl-tRNA synthetases from Tetrahymena pyriformis (1975), Arch. Biochem. Biophys., 171, 43-54.
[Imbault 1981] Imbault, P.; Colas, B.; Sarantoglou, V.; Boulanger, Y.; Weil, J.H. Chloroplast leucyl-tRNA synthetase from Euglena gracilis. Purification, kinetic analysis, and structural characterization (1981), Biochemistry, 20, 5855-5859.
[Sarantoglou 1981] Sarantoglou, V.; Imbault, P.; Weil, J.H. Purification of Euglena gracilis cytoplasmic leucyl tRNA synthetase (1981), Plant Sci. Lett., 22, 291-297.
[Colas 1982] Colas, B.; Imbault, P.; Sarantoglou, V.; Boulanger, Y.; Weil, J.H. Chloroplastic and cytoplasmic valyl- and leucyl-tRNA synthetases from Euglena gracilis. Comparative study of their structural properties (1982), Biochim. Biophys. Acta, 697, 71-77.
[Mirande 1985] Mirande, M.; Le Corre, D.; Waller, J.P. A complex from cultured Chinese hamster ovary cells containing nine aminoacyl-tRNA synthetases. Thermolabile leucyl-tRNA synthetase from the tsH1 mutant cell line is an integral component of this complex (1985), Eur. J. Biochem., 147, 281-289.
[Cirakoglu 1985] Cirakoglu, B.; Waller, J.P. Leucyl-tRNA and lysyl-tRNA synthetases, derived from the high-Mr complex of sheep liver, are hydrophobic proteins (1985), Eur. J. Biochem., 151, 101-110.
[Gouda 2002a] Gouda, M.; Yokogawa, T.; Nishikawa, K. The beta-subunit of Aquifex aeolicus leucyltRNA synthetase is responsible for cognate tRNA recognition (2002), Biochem. Biophys. Res. Commun., 297, 950-955.
[Li 1999] Li, T.; Guo, N.; Xia, X.; Wang, E.D.; Wang, Y.L. The peptide bond between E292-A293 of Escherichia coli leucyl-tRNA synthetase is essential for its activity (1999), Biochemistry, 38, 13063-13069.
[Chen 2000] Chen, J.F.; Guo, N.N.; Li, T.; Wang, E.D.; Wang, Y.L. CP1 domain in Escherichia coli leucyl-tRNA synthetase is crucial for its editing function (2000), Biochemistry, 39, 6726-6731.
[Chen 2001] Chen, J.F.; Li, T.; Wang, E.D.; Wang, Y.L. Effect of alanine-293 replacement on the activity, ATP binding, and editing of Escherichia coli leucyl-tRNA synthetase (2001), Biochemistry, 40, 1144-1149.
[Tang 2002] Tang, Y.; Tirrell, D.A. Attenuation of the editing activity of the Escherichia coli leucyl-tRNA synthetase allows incorporation of novel amino acids into proteins in vivo (2002), Biochemistry, 41, 10635-10645.
[Bullard 2000] Bullard, J.M.; Cai, Y.C.; Spremulli, L.L. Expression and characterization of the human mitochondrial leucyl-tRNA synthetase (2000), Biochim. Biophys. Acta, 1490, 245-258.
[Xu 2002] Xu, M.G.; Chen, J.F.; Martin, F.; Zhao, M.W.; Eriani, G.; Wang, E.D. Leucyl-tRNA synthetase consisting of two subunits from hyperthermophilic bacteria Aquifex aeolicus (2002), J. Biol. Chem., 277, 41590-41596.
[Lincecum 2003] Lincecum, T.L., Jr.; Tukalo, M.; Yaremchuk, A.; Mursinna, R.S.; Williams, A.M.; Sproat, B.S.; Van Den Eynde, W.; Link, A.; Van Calenbergh, S.; Grotli, M.; Martinis, S.A.; Cusack, S. Structural and mechanistic basis of pre- and posttransfer editing by leucyl-tRNA synthetase (2003), Mol. Cell, 11, 951-963.
[Chen 1999] Chen, J.; Li, Y.; Wang, E.; Wang, Y. High-level expression and single-step purification of leucyl-tRNA synthetase from Escherichia coli (1999), Protein Expr. Purif., 15, 115-120.
[Xu 2004a] Xu, M.G.; Li, J.; Du, X.; Wang, E.D. Groups on the side chain of T252 in Escherichia coli leucyl-tRNA synthetase are important for discrimination of amino acids and cell viability (2004), Biochem. Biophys. Res. Commun., 318, 11-16.
[Mursinna 2004] Mursinna, R.S.; Lee, K.W.; Briggs, J.M.; Martinis, S.A. Molecular dissection of a critical specificity determinant within the amino acid editing domain of leucyl-tRNA synthetase (2004), Biochemistry, 43, 155-165.
[Zhai 2005] Zhai, Y.; Martinis, S.A. Two conserved threonines collaborate in the Escherichia coli leucyl-tRNA synthetase amino acid editing mechanism (2005), Biochemistry, 44, 15437-15443.
[Ling 2005] Ling, C.; Yao, Y.N.; Zheng, Y.G.; Wei, H.; Wang, L.; Wu, X.F.; Wang, E.D. The C-terminal appended domain of human cytosolic leucyl-tRNA synthetase is indispensable in its interaction with arginyl-tRNA synthetase in the multi-tRNA synthetase complex (2005), J. Biol. Chem., 280, 34755-34763.
[Zheng 2004] Zheng, Y.G.; Wei, H.; Ling, C.; Martin, F.; Eriani, G.; Wang, E.D. Two distinct domains of the beta subunit of Aquifex aeolicus leucyl-tRNA synthetase are involved in tRNA binding as revealed by a three-hybrid selection (2004), Nucleic Acids Res., 32, 3294-3303.
[Olieric 2006] Olieric, N.; Bey, G.; Nierengarten, H.; Wang, E.D.; Moras, D.; Eriani, G.; Cavarelli, J. Expression, purification, and characterization of a new heterotetramer structure of leucyl-tRNA synthetase from Aquifex aeolicus in Escherichia coli (2006), Protein Expr. Purif., 47, 1-9.
[Ma 2006] Ma, J.J.; Zhao, M.W.; Wang, E.D. Split leucine-specific domain of leucyl-tRNA synthetase from the hyperthermophilic bacterium Aquifex aeolicus (2006), Biochemistry, 45, 14809-14816.
[Zhai 2007] Zhai, Y.; Nawaz, M.H.; Lee, K.W.; Kirkbride, E.; Briggs, J.M.; Martinis, S.A. Modulation of substrate specificity within the amino acid editing site of leucyl-tRNA synthetase (2007), Biochemistry, 46, 3331-3337.
[Fukunaga 2007] Fukunaga, R.; Yokoyama, S. The C-terminal domain of the archaeal leucyl-tRNA synthetase prevents misediting of isoleucyl-tRNA(Ile) (2007), Biochemistry, 46, 4985-4996.
[Betha 2007] Betha, A.K.; Williams, A.M.; Martinis, S.A. Isolated CP1 domain of Escherichia coli leucyl-tRNA synthetase is dependent on flanking hinge motifs for amino acid editing activity (2007), Biochemistry, 46, 6258-6267.
[Hsu 2006] Hsu, J.L.; Rho, S.B.; Vannella, K.M.; Martinis, S.A. Functional divergence of a unique C-terminal domain of leucyl-tRNA synthetase to accommodate its splicing and aminoacylation roles (2006), J. Biol. Chem., 281, 23075-23082.
[Karkhanis 2006] Karkhanis, V.A.; Boniecki, M.T.; Poruri, K.; Martinis, S.A. A viable amino acid editing activity in the leucyl-tRNA synthetase CP1-splicing domain is not required in the yeast mitochondria (2006), J. Biol. Chem., 281, 33217-33225.
[Nawaz 2007] Nawaz, M.H.; Pang, Y.L.; Martinis, S.A. Molecular and functional dissection of a putative RNA-binding region in yeast mitochondrial leucyl-tRNA synthetase (2007), J. Mol. Biol., 367, 384-394.
[Yao 2008a] Yao, P.; Zhou, X.L.; He, R.; Xue, M.Q.; Zheng, Y.G.; Wang, Y.F.; Wang, E.D. Unique residues crucial for optimal editing in yeast cytoplasmic Leucyl-tRNA synthetase are revealed by using a novel knockout yeast strain (2008), J. Biol. Chem., 283, 22591-22600.
[Zhou 2008] Zhou, X.L.; Zhu, B.; Wang, E.D. The CP2 domain of leucyl-tRNA synthetase is crucial for amino acid activation and post-transfer editing (2008), J. Biol. Chem., 283, 36608-36616.
[Zhou 2009a] Zhou, X.L.; Wang, E.D. Two tyrosine residues outside the editing active site in Giardia lamblia leucyl-tRNA synthetase are essential for the post-transfer editing (2009), Biochem. Biophys. Res. Commun., 386, 510-515.
[Zhou 2009b] Zhou, X.L.; Yao, P.; Ruan, L.L.; Zhu, B.; Luo, J.; Qu, L.H.; Wang, E.D. A unique insertion in the CP1 domain of Giardia lamblia leucyl-tRNA synthetase (2009), Biochemistry, 48, 1340-1347.
[Pang 2009] Pang, Y.L.; Martinis, S.A. A paradigm shift for the amino acid editing mechanism of human cytoplasmic leucyl-tRNA synthetase (2009), Biochemistry, 48, 8958-8964.
[Tang 2009] Tang, Y.; Wang, P.; Van Deventer, J.; Link, A.; Tirrell, D. Introduction of an aliphatic ketone into recombinant proteins in a bacterial strain that overexpresses an editing-impaired leucyl-tRNA synthetase (2009), ChemBioChem, 10, 2188-2190.
[Tan 2010] Tan, M.; Zhu, B.; Zhou, X.L.; He, R.; Chen, X.; Eriani, G.; Wang, E.D. tRNA-dependent pre-transfer editing by prokaryotic leucyl-tRNA synthetase (2010), J. Biol. Chem., 285, 3235-3244.
[Zhou 2010a] Zhou, X.L.; Wang, M.; Tan, M.; Huang, Q.; Eriani, G.; Wang, E.D. Functional characterization of leucine-specific domain 1 from eukaryal and archaeal leucyl-tRNA synthetases (2010), Biochem. J., 429, 505-513.
[Zhou 2010b] Zhou, X.L.; Tan, M.; Wang, M.; Chen, X.; Wang, E.D. Post-transfer editing by a eukaryotic leucyl-tRNA synthetase resistant to the broad-spectrum drug AN2690 (2010), Biochem. J., 430, 325-333.
[Ding 2011] Ding, D.; Meng, Q.; Gao, G.; Zhao, Y.; Wang, Q.; Nare, B.; Jacobs, R.; Rock, F.; Alley, M.R.; Plattner, J.J.; Chen, G.; Li, D.; Zhou, H. Design, synthesis, and structure-activity relationship of Trypanosoma brucei leucyl-tRNA synthetase inhibitors as antitrypanosomal agents (2011), J. Med. Chem., 54, 1276-1287.
[Fukunaga 2004a] Fukunaga, R.; Yokoyama, S. Crystallization and preliminary X-ray crystallographic study of leucyl-tRNA synthetase from the archaeon Pyrococcus horikoshii (2004), Acta Crystallogr. Sect. D, 60, 1916-1918.
[Tan 2013] Tan, M.; Zhu, B.; Liu, R.J.; Chen, X.; Zhou, X.L.; Wang, E.D. Interdomain communication modulates the tRNA-dependent pre-transfer editing of leucyl-tRNA synthetase (2013), Biochem. J., 449, 123-131.
[Hu 2013] Hu, Q.H.; Huang, Q.; Wang, E.D. Crucial role of the C-terminal domain of Mycobacterium tuberculosis leucyl-tRNA synthetase in aminoacylation and editing (2013), Nucleic Acids Res., 41, 1859-1872.
[Fang 2014] Fang, Z.P.; Wang, M.; Ruan, Z.R.; Tan, M.; Liu, R.J.; Zhou, M.; Zhou, X.L.; Wang, E.D. Coexistence of bacterial leucyl-tRNA synthetases with archaeal tRNA binding domains that distinguish tRNALeu in the archaeal mode (2014), Nucleic Acids Res., 42, 5109-5124.
[Yan 2015] Yan, W.; Ye, Q.; Tan, M.; Chen, X.; Eriani, G.; Wang, E.D. Modulation of aminoacylation and editing properties of leucyl-tRNA synthetase by a conserved structural module (2015), J. Biol. Chem., 290, 12256-12267 .
[Kumar 2015] Kumar, M.; Kumar, S.A.; Dimkovikj, A.; Baykal, L.N.; Banton, M.J.; Outlaw, M.M.; Polivka, K.E.; Hellmann-Whitaker, R.A. Zinc is the molecular switch that controls the catalytic cycle of bacterial leucyl-tRNA synthetase (2015), J. Inorg. Biochem., 142, 59-67 .
[Dulic 2018] Dulic, M.; Cvetesic, N.; Zivkovic, I.; Palencia, A.; Cusack, S.; Bertosa, B.; Gruic-Sovulj, I. Kinetic origin of substrate specificity in post-transfer editing by leucyl-tRNA synthetase (2018), J. Mol. Biol., 430, 1-16 .
[Huang 2014] Huang, Q.; Zhou, X.L.; Hu, Q.H.; Lei, H.Y.; Fang, Z.P.; Yao, P.; Wang, E.D. A bridge between the aminoacylation and editing domains of leucyl-tRNA synthetase is crucial for its synthetic activity (2014), RNA, 20, 1440-1450 .